ModelSEED biochemistry: transport reactions without an EC number (part 32 of 32)

5116 reactions.

NAD [inside] + H+ [inside] + 2 Na+ [inside] + 2 Reduced-ferredoxins [inside] <=> NADH [inside] + 2 Na+ [outside] + 2 Oxidized-ferredoxins [inside]
  unnamed reaction, rxn59252; MetaCyc TRANS-RXN-276
a LolA-lipoprotein complex [inside] <=> a-mature-triacylated-lipoprotein [outside] + a LolA lipoprotein chaperone [inside]
  unnamed reaction, rxn59253; MetaCyc RXN-22553; not balanced as written (CPDFORMERROR)
H+ [outside] + alpha-D-Qui3NAc-(1->3)-alpha-L-Rha-(1->4)-beta-D-Gal-(1->3)-alpha-D-GalNAc-PP-Und [inside] <=> H+ [inside] + alpha-D-Qui3NAc-(1->3)-alpha-L-Rha-(1->4)-beta-D-Gal-(1->3)-alpha-D-GalNAc-PP-Und [outside]
  unnamed reaction, rxn59254; MetaCyc RXN-22208
H+ [outside] + alpha-Neu5Ac-(2->3)-[alpha-D-Gal-(1->2)]-beta-D-Glc-(1->3)-alpha-D-GlcNAc-PP-Und [inside] <=> H+ [inside] + alpha-Neu5Ac-(2->3)-[alpha-D-Gal-(1->2)]-beta-D-Glc-(1->3)-alpha-D-GlcNAc-PP-Und [outside]
  unnamed reaction, rxn59255; MetaCyc RXN-22123
1-arsono-3-phospho-D-glycerate [inside] <=> 1-arsono-3-phospho-D-glycerate [outside]
  unnamed reaction, rxn59257; MetaCyc TRANS-RXN1YI0-17
H2O [inside] + ATP [inside] + H+ [outside] + Caseins [inside] => ADP [inside] + Phosphate [inside] + 2 H+ [inside] + Caseins [outside]
  protein transport by the Sec translocon, rxn59258; dG'0 -6.3 +/- 0.1 kcal/mol (eQuilibrator); MetaCyc TRANS-RXN-468
H+ [outside] + alpha-D-Galf-(1->4)-alpha-D-Gal-(1->3)-beta-D-ManNAc-(1->6)-beta-D-Galf-(1->3)-alpha-D-GlcNAc-PP-Und [inside] <=> H+ [inside] + alpha-D-Galf-(1->4)-alpha-D-Gal-(1->3)-beta-D-ManNAc-(1->6)-beta-D-Galf-(1->3)-alpha-D-GlcNAc-PP-Und [outside]
  unnamed reaction, rxn59259; MetaCyc TRANS-RXN-440
L-Asp(4-L-Arg) [inside] <=> L-Asp(4-L-Arg) [outside]
  unnamed reaction, rxn59260; MetaCyc TRANS-RXN-411
H+ [inside] + dityrosine [outside] <=> H+ [outside] + dityrosine [inside]
  unnamed reaction, rxn59261; MetaCyc TRANS-RXN-388
H+ [outside] + beta-D-Gal-(1->4)-beta-D-Gal-(1->4)-[beta-D-GlcNAc-(1->2)]-beta-D-Glc-(1->3)-alpha-D-GalNAc-PP-Und [inside] <=> H+ [inside] + beta-D-Gal-(1->4)-beta-D-Gal-(1->4)-[beta-D-GlcNAc-(1->2)]-beta-D-Glc-(1->3)-alpha-D-GalNAc-PP-Und [outside]
  unnamed reaction, rxn59263; MetaCyc RXN-22188
H2O [inside] + ATP [inside] + glucosaminyl-alpha1,3-N,N'-diacetylbacillosaminyl-alpha1-diphospho-di-trans,octa-cis-undecaprenol [inside] => ADP [inside] + Phosphate [inside] + H+ [inside] + glucosaminyl-alpha1,3-N,N'-diacetylbacillosaminyl-alpha1-diphospho-di-trans,octa-cis-undecaprenol [outside]
  unnamed reaction, rxn59264; dG'0 -6.3 +/- 0.1 kcal/mol (eQuilibrator); MetaCyc RXN-22111
H+ [outside] + GlcNAc-(1->4)-MurNAc-pentapeptide-diphosphoundecaprenol [inside] <=> H+ [inside] + GlcNAc-(1->4)-MurNAc-pentapeptide-diphosphoundecaprenol [outside]
  lipid II flippase, rxn59265; MetaCyc TRANS-RXN0-286
H2O [inside] + ATP [inside] + Riboflavin [outside] => ADP [inside] + Phosphate [inside] + H+ [inside] + Riboflavin [inside]
  unnamed reaction, rxn59267; dG'0 -6.3 +/- 0.1 kcal/mol (eQuilibrator); MetaCyc TRANS-RXN-458
[beta-D-ManNAc-(1->3)-beta-D-ManNAc-(1->4)]nbeta-D-ManNAc-(1->3)-beta-D-ManNAc-(1->4)-beta-D-ManNAc-(1->4)-alpha-D-GlcNAc-PP-Und [inside] <=> [beta-D-ManNAc-(1->3)-beta-D-ManNAc-(1->4)]nbeta-D-ManNAc-(1->3)-beta-D-ManNAc-(1->4)-beta-D-ManNAc-(1->4)-alpha-D-GlcNAc-PP-Und [outside]
  unnamed reaction, rxn59268; MetaCyc TRANS-RXN-437
Apocytochromes-c [inside] <=> Apocytochromes-c [outside]
  unnamed reaction, rxn59269; MetaCyc TRANS-RXN-403
copper-bound copper ligand [outside] <=> copper-bound copper ligand [inside]
  unnamed reaction, rxn59272; MetaCyc RXN3O-9805
arsenic trioxide [inside] <=> arsenic trioxide [outside]
  unnamed reaction, rxn59273; MetaCyc RXN-22321
H+ [outside] + beta-D-GlcA-(1->4)-alpha-D-Gal-(1->6)-alpha-D-Man-(1->2)-alpha-D-Man-(1->3)-alpha-D-GalNAc-PP-Und [inside] <=> H+ [inside] + beta-D-GlcA-(1->4)-alpha-D-Gal-(1->6)-alpha-D-Man-(1->2)-alpha-D-Man-(1->3)-alpha-D-GalNAc-PP-Und [outside]
  unnamed reaction, rxn59274; MetaCyc RXN-22170
Heme [inside] + H+ [inside] + Acceptor [outside] + a CcmCDE complex [outside] <=> RH [outside] + a heme(III)-bound CcmCDE complex [outside]
  unnamed reaction, rxn59275; MetaCyc RXN-21407; not balanced as written (CPDFORMERROR)
H2O [inside] + ATP [inside] + Guanosine [outside] => ADP [inside] + Phosphate [inside] + H+ [inside] + Guanosine [inside]
  unnamed reaction, rxn59276; dG'0 -6.3 +/- 0.1 kcal/mol (eQuilibrator); MetaCyc TRANS-RXN-451
H+ [outside] + alpha-D-Tyv-(1->3)-beta-D-Man-(1->4)-alpha-L-Rha-(1->3)-alpha-D-Gal-PP-Und [inside] <=> H+ [inside] + alpha-D-Tyv-(1->3)-beta-D-Man-(1->4)-alpha-L-Rha-(1->3)-alpha-D-Gal-PP-Und [outside]
  unnamed reaction, rxn59277; MetaCyc TRANS-RXN-434
H2O [inside] + ATP [inside] + alpha-Ribazole [outside] => ADP [inside] + Phosphate [inside] + H+ [inside] + alpha-Ribazole [inside]
  unnamed reaction, rxn59279; dG'0 -6.3 +/- 0.1 kcal/mol (eQuilibrator); MetaCyc TRANS-RXN-343
H+ [outside] + 4,6-pyruvoyl-beta-D-Glc-(1->3)-6-O-succinoyl-beta-D-Glc-(1->3)-beta-D-Glc-(1->6)-beta-D-Glc-(1->6)-beta-D-Glc-(1->4)-6-O-acetyl-beta-D-Glc-(1->4)-beta-D-Glc-(1->3)-alpha-D-Gal-PP-Und [inside] <=> H+ [inside] + 4,6-pyruvoyl-beta-D-Glc-(1->3)-6-O-succinoyl-beta-D-Glc-(1->3)-beta-D-Glc-(1->6)-beta-D-Glc-(1->6)-beta-D-Glc-(1->4)-6-O-acetyl-beta-D-Glc-(1->4)-beta-D-Glc-(1->3)-alpha-D-Gal-PP-Und [outside]
  transport of succinoglycan repeat unit, rxn59280; MetaCyc RXN-22296
H+ [outside] + alpha-D-Gal-(1->6)-alpha-D-Glu-(1->4)-alpha-L-Rha-(1->3)-alpha-D-Gal-PP-Und [inside] <=> H+ [inside] + alpha-D-Gal-(1->6)-alpha-D-Glu-(1->4)-alpha-L-Rha-(1->3)-alpha-D-Gal-PP-Und [outside]
  unnamed reaction, rxn59281; MetaCyc RXN-22152
H+ [outside] + roxarsone (III) [inside] <=> H+ [inside] + roxarsone (III) [outside]
  unnamed reaction, rxn59282; MetaCyc RXN-21022
H2O [inside] + ATP [inside] + core oligosaccharide-lipid A (E. coli K-12 core type) (no GlcNAc) [inside] => ADP [inside] + Phosphate [inside] + H+ [inside] + core oligosaccharide-lipid A (E. coli K-12 core type) (no GlcNAc) [outside]
  unnamed reaction, rxn59284; dG'0 -6.3 +/- 0.1 kcal/mol (eQuilibrator); MetaCyc TRANS-RXN-498
H2O [inside] + ATP [inside] + (N-acetylgalactosaminyl)2-(glucosaminyl)N-acetylgalactosaminyl-(N-acetylgalactosaminyl)2- N,N'-diacetylbacillosaminyl-diphospho-di-trans,octa-cis-undecaprenol [inside] => ADP [inside] + Phosphate [inside] + H+ [inside] + (N-acetylgalactosaminyl)2-(glucosaminyl)N-acetylgalactosaminyl-(N-acetylgalactosaminyl)2- N,N'-diacetylbacillosaminyl-diphospho-di-trans,octa-cis-undecaprenol [outside]
  unnamed reaction, rxn59285; dG'0 -6.3 +/- 0.1 kcal/mol (eQuilibrator); MetaCyc TRANS-RXN-447
H+ [outside] + D-Abequosyl-D-mannosyl-rhamnosyl-D-galactose-1-diphospholipid [inside] <=> H+ [inside] + D-Abequosyl-D-mannosyl-rhamnosyl-D-galactose-1-diphospholipid [outside]
  unnamed reaction, rxn59286; MetaCyc TRANS-RXN-431
H2O [inside] + ATP [outside] + Escherichia coli serotype O:9 O antigen [inside] => ADP [inside] + Phosphate [inside] + H+ [inside] + Escherichia coli serotype O:9 O antigen [outside]
  unnamed reaction, rxn59287; dG'0 -6.3 +/- 0.1 kcal/mol (eQuilibrator); MetaCyc RXN-22284
H+ [outside] + alpha-L-Fuc-(1->2)-beta-D-Gal-(1->3)-beta-D-GalNAc-(1->4)-alpha-D-Gal-(1->3)-alpha-D-GalNAc-PP-Und [inside] <=> H+ [inside] + alpha-L-Fuc-(1->2)-beta-D-Gal-(1->3)-beta-D-GalNAc-(1->4)-alpha-D-Gal-(1->3)-alpha-D-GalNAc-PP-Und [outside]
  unnamed reaction, rxn59288; MetaCyc RXN-22140
OLIGOSACCHARIDE-DIPHOSPHODOLICHOL [inside] + Protein-L-Asparagine [inside] <=> H+ [inside] + Dolichyl diphosphate [outside] + Glycoprotein-Asn-oligosaccharides [inside]
  unnamed reaction, rxn59289; MetaCyc RXN-16761
H2O [inside] + ATP [inside] + Double-Stranded-DNAs [outside] => ADP [inside] + Phosphate [inside] + H+ [inside] + Double-Stranded-DNAs [inside]
  unnamed reaction, rxn59290; dG'0 -6.3 +/- 0.1 kcal/mol (eQuilibrator); MetaCyc TRANS-RXN-491
H+ [outside] + beta-D-Qui4NAc-(1->2)-[alpha-L-Rha-(1->3)]-alpha-D-Man-(1->4)-beta-D-Gal-(1->3)-alpha-D-GlcNAc-PP-Und [inside] <=> H+ [inside] + beta-D-Qui4NAc-(1->2)-[alpha-L-Rha-(1->3)]-alpha-D-Man-(1->4)-beta-D-Gal-(1->3)-alpha-D-GlcNAc-PP-Und [outside]
  unnamed reaction, rxn59291; MetaCyc TRANS-RXN-444
Aerobactin [outside] <=> Aerobactin [inside]
  unnamed reaction, rxn59292; MetaCyc TRANS-RXN-392
L-Cysteine-Desulfurases [inside] <=> L-Cysteine-Desulfurases [outside]
  unnamed reaction, rxn59293; MetaCyc RXN-22554
H+ [outside] + beta-D-GlcNAc-(1->2)-alpha-L-Rha-(1->2)-alpha-L-Rha-(1->4)-alpha-D-Glc-(1->3)-alpha-D-GalNAc-PP-Und [inside] <=> H+ [inside] + beta-D-GlcNAc-(1->2)-alpha-L-Rha-(1->2)-alpha-L-Rha-(1->4)-alpha-D-Glc-(1->3)-alpha-D-GalNAc-PP-Und [outside]
  unnamed reaction, rxn59294; MetaCyc RXN-22211
H+ [outside] + beta-D-GalNAc-(1->3)-alpha-L-Rha-(1->4)-alpha-D-GlcNAc-(1->4)-beta-D-Gal-(1->3)-GalNAc-PP-Und [inside] <=> H+ [inside] + beta-D-GalNAc-(1->3)-alpha-L-Rha-(1->4)-alpha-D-GlcNAc-(1->4)-beta-D-Gal-(1->3)-GalNAc-PP-Und [outside]
  unnamed reaction, rxn59295; MetaCyc RXN-22128
H2O [inside] + ATP [inside] + Brucella abortus O antigen (A form) [inside] => ADP [inside] + Phosphate [inside] + H+ [inside] + Brucella abortus O antigen (A form) [outside]
  unnamed reaction, rxn59297; dG'0 -6.3 +/- 0.1 kcal/mol (eQuilibrator); MetaCyc TRANS-RXN2B4Q-125
H2O [inside] + ATP [inside] + a type III effector protein [inside] => ADP [inside] + Phosphate [inside] + H+ [inside] + a type III effector protein [outside]
  type III effector protein secretion, rxn59298; dG'0 -6.3 +/- 0.1 kcal/mol (eQuilibrator); MetaCyc TRANS-RXN-472
H+ [outside] + beta-D-Man-(1->2)-alpha-D-Man-(1->2)-alpha-D-Man-(1->2)-beta-D-Man-(1->3)-GlcNAc-PP-undecaprenol [inside] <=> H+ [inside] + beta-D-Man-(1->2)-alpha-D-Man-(1->2)-alpha-D-Man-(1->2)-beta-D-Man-(1->3)-GlcNAc-PP-undecaprenol [outside]
  unnamed reaction, rxn59299; MetaCyc TRANS-RXN-441
DOC [inside] <=> DOC [outside]
  unnamed reaction, rxn59300; MetaCyc TRANS-RXN-419
H2O [inside] + ATP [inside] + myristoylated pyoverdine intermediate [inside] => ADP [inside] + Phosphate [inside] + H+ [inside] + myristoylated pyoverdine intermediate [outside]
  unnamed reaction, rxn59302; dG'0 -6.3 +/- 0.1 kcal/mol (eQuilibrator); MetaCyc TRANS-RXN-389
H+ [inside] + Cytochromes-CL-Red [outside] <=> H+ [outside] + Cytochromes-CL-Red [inside]
  unnamed reaction, rxn59303; MetaCyc TRANS-RXN-172
H+ [outside] + alpha-DQui4NBuS3OH-(1->4)-beta-D-GalNAc-(1->4)-alpha-L-Rha-(1->3)-alpha-D-GlcNAc6Ac-PP-Und [inside] <=> H+ [inside] + alpha-DQui4NBuS3OH-(1->4)-beta-D-GalNAc-(1->4)-alpha-L-Rha-(1->3)-alpha-D-GlcNAc6Ac-PP-Und [outside]
  unnamed reaction, rxn59304; MetaCyc RXN-22420
H+ [outside] + alpha-D-Qui3NAc-(1->3)-alpha-D-Man-(1->3)-alpha-L-Fuc-(1->3)-alpha-D-GalNAc-PP-Und [inside] <=> H+ [inside] + alpha-D-Qui3NAc-(1->3)-alpha-D-Man-(1->3)-alpha-L-Fuc-(1->3)-alpha-D-GalNAc-PP-Und [outside]
  unnamed reaction, rxn59305; MetaCyc RXN-22190
H2O [inside] + ATP [inside] + 6-(L-threonyl)-2-acetamido-2-deoxy-beta-uronatemannosyl-(1->4)-2,3-diacetamido-2,3-dideoxy-beta-D-uronateglucosyl-(1->3)-N-acetyl-alpha-D-glucosaminyl-(C55 omega-saturated dolichyl phosphate) [inside] => ADP [inside] + Phosphate [inside] + H+ [inside] + 6-(L-threonyl)-2-acetamido-2-deoxy-beta-uronatemannosyl-(1->4)-2,3-diacetamido-2,3-dideoxy-beta-D-uronateglucosyl-(1->3)-N-acetyl-alpha-D-glucosaminyl-(C55 omega-saturated dolichyl phosphate) [outside]
  unnamed reaction, rxn59306; dG'0 -6.3 +/- 0.1 kcal/mol (eQuilibrator); MetaCyc RXN-22112
H2O [inside] + ATP [inside] + Lipoproteins [inside] => ADP [inside] + Phosphate [inside] + H+ [inside] + Lipoproteins [outside]
  unnamed reaction, rxn59307; dG'0 -6.3 +/- 0.1 kcal/mol (eQuilibrator); MetaCyc TRANS-RXN-463
H+ [outside] + alpha-D-Man-(1->2)-alpha-D-Man-(1->2)-beta-D-Man-(1->3)-GlcNAc-PP-undecaprenol [inside] <=> H+ [inside] + alpha-D-Man-(1->2)-alpha-D-Man-(1->2)-beta-D-Man-(1->3)-GlcNAc-PP-undecaprenol [outside]
  unnamed reaction, rxn59308; MetaCyc TRANS-RXN-438
H+ [outside] + a trehalose monomycolate [inside] <=> H+ [inside] + a trehalose monomycolate [outside]
  unnamed reaction, rxn59310; MetaCyc TRANS-RXN-404
Microcin C [inside] <=> Microcin C [outside]
  unnamed reaction, rxn59311; MetaCyc TRANS-RXN-1532
H2O [inside] + ATP [inside] + Arsenate [outside] => ADP [inside] + Phosphate [inside] + H+ [inside] + Arsenate [inside]
  unnamed reaction, rxn59312; dG'0 -6.3 +/- 0.1 kcal/mol (eQuilibrator); MetaCyc RXN-22326
H+ [outside] + beta-D-Glc-(1->6)-[beta-D-GlcA-(1->4)]-alpha-D-Gal-(1->6)-alpha-D-Man-(1->2)-alpha-D-Man-(1->3)-alpha-D-GalNAc-PP-Und [inside] <=> H+ [inside] + beta-D-Glc-(1->6)-[beta-D-GlcA-(1->4)]-alpha-D-Gal-(1->6)-alpha-D-Man-(1->2)-alpha-D-Man-(1->3)-alpha-D-GalNAc-PP-Und [outside]
  unnamed reaction, rxn59313; MetaCyc RXN-22177
NAD [inside] + 3 H+ [inside] + 2 Reduced-ferredoxins [inside] <=> NADH [inside] + 2 H+ [outside] + 2 Oxidized-ferredoxins [inside]
  unnamed reaction, rxn59314; MetaCyc RXN-21799
H+ [outside] + beta-D-Man-(1->4)-alpha-L-Rha-(1->3)-alpha-D-Gal-diphospho-di-trans,octa-cis-undecaprenol [inside] <=> H+ [inside] + beta-D-Man-(1->4)-alpha-L-Rha-(1->3)-alpha-D-Gal-diphospho-di-trans,octa-cis-undecaprenol [outside]
  unnamed reaction, rxn59316; MetaCyc TRANS-RXN-435
H+ [outside] + beta-D-GlcNAc46Pyr-(1->3)-beta-L-Rha-(1->4)-alpha-D-GlcNAc-PP-Und [inside] <=> H+ [inside] + beta-D-GlcNAc46Pyr-(1->3)-beta-L-Rha-(1->4)-alpha-D-GlcNAc-PP-Und [outside]
  unnamed reaction, rxn59318; MetaCyc RXN-22299
H+ [outside] + alpha-L-Fuc-(1->2)-beta-D-Gal-(1->3)-alpha-D-GalNAc-(1->3)-alpha-D-GlcNAc-PP-undecaprenol [inside] <=> H+ [inside] + alpha-L-Fuc-(1->2)-beta-D-Gal-(1->3)-alpha-D-GalNAc-(1->3)-alpha-D-GlcNAc-PP-undecaprenol [outside]
  unnamed reaction, rxn59319; MetaCyc RXN-22161
H+ [outside] + Methylarsonite [inside] <=> H+ [inside] + Methylarsonite [outside]
  unnamed reaction, rxn59321; MetaCyc RXN-21023
H4MPT [inside] + 2 Na+ [outside] => 2 Na+ [inside] + CoM [inside] + 5-Methyl-H4MPT [inside]
  unnamed reaction, rxn59322; MetaCyc 2.1.1.86-RXN; not balanced as written (MI:C:-3/H:-7/O:-3/S:-2|CI:1)
2 Na+ [inside] <=> 2 Na+ [outside]
  unnamed reaction, rxn59323; MetaCyc TRANS-RXN-505
H2O [inside] + ATP [inside] + (galactosaminyl)2-N,N'-diacetylbacillosaminyl-alpha1-diphospho-di-trans,octa-cis-undecaprenol [inside] => ADP [inside] + Phosphate [inside] + H+ [inside] + (galactosaminyl)2-N,N'-diacetylbacillosaminyl-alpha1-diphospho-di-trans,octa-cis-undecaprenol [outside]
  unnamed reaction, rxn59324; dG'0 -6.3 +/- 0.1 kcal/mol (eQuilibrator); MetaCyc TRANS-RXN-448
H+ [outside] + alpha-D-Abe-(1->3)-alpha-L-Rha2OAc-(1->2)-alpha-D-Man-(1->2)-alpha-D-Man-(1->3)-alpha-D-Gal-di-trans,octa-cis-undecaprenyl diphosphate [inside] <=> H+ [inside] + alpha-D-Abe-(1->3)-alpha-L-Rha2OAc-(1->2)-alpha-D-Man-(1->2)-alpha-D-Man-(1->3)-alpha-D-Gal-di-trans,octa-cis-undecaprenyl diphosphate [outside]
  unnamed reaction, rxn59325; MetaCyc TRANS-RXN-432
H2O [inside] + ATP [inside] + Peptides-holder [outside] => ADP [inside] + Phosphate [inside] + H+ [inside] + Peptides-holder [inside]
  unnamed reaction, rxn59326; dG'0 -6.3 +/- 0.1 kcal/mol (eQuilibrator); MetaCyc TRANS-RXN-398
H2O [inside] + ATP [inside] + CPD-19345 [inside] => ADP [inside] + Phosphate [inside] + H+ [inside] + CPD-19345 [outside]
  unnamed reaction, rxn59327; dG'0 -6.3 +/- 0.1 kcal/mol (eQuilibrator); MetaCyc TRANS-RXN-321
H+ [outside] + alpha-D-Fuc3NAc-(1->2)-alpha-L-Rha-(1->2)-alpha-L-Rha-(1->3)-beta-L-Rha-(1->4)-alpha-D-GlcNAc-PP-Und [inside] <=> H+ [inside] + alpha-D-Fuc3NAc-(1->2)-alpha-L-Rha-(1->2)-alpha-L-Rha-(1->3)-beta-L-Rha-(1->4)-alpha-D-GlcNAc-PP-Und [outside]
  unnamed reaction, rxn59328; MetaCyc RXN-22291
H+ [outside] + alpha-D-Rha4NAc-(1->3)-alpha-L-Fuc-(1->4)-beta-D-Glc-(1->3)-alpha-D-GalNAc-PP-Und [inside] <=> H+ [inside] + alpha-D-Rha4NAc-(1->3)-alpha-L-Fuc-(1->4)-beta-D-Glc-(1->3)-alpha-D-GalNAc-PP-Und [outside]
  unnamed reaction, rxn59329; MetaCyc RXN-22142
Protein-L-Asparagine [inside] + Archaeal-dolichyl-phosphooligosaccharide [inside] <=> H+ [inside] + Glycoprotein-Asn-oligosaccharides [inside] + omega-saturated C55 dolichol phosphate [outside]
  unnamed reaction, rxn59330; MetaCyc RXN-16904
H+ [outside] + 2-aminoethylcysteine [inside] <=> H+ [inside] + 2-aminoethylcysteine [outside]
  unnamed reaction, rxn59332; MetaCyc TRANS-RXN-492
H2O [inside] + ATP [outside] + Escherichia coli serotype O:8 O antigen [inside] => ADP [inside] + Phosphate [inside] + H+ [inside] + Escherichia coli serotype O:8 O antigen [outside]
  unnamed reaction, rxn59333; dG'0 -6.3 +/- 0.1 kcal/mol (eQuilibrator); MetaCyc TRANS-RXN-445
alpha-D-GalA-(1->3)-alpha-D-GalA-(1->3)-beta-D-GlcNAc-(1->4)-[beta-D-Gal-(1->3)]-alpha-D-GalNAc-PP-undecaprenol [inside] <=> alpha-D-GalA-(1->3)-alpha-D-GalA-(1->3)-beta-D-GlcNAc-(1->4)-[beta-D-Gal-(1->3)]-alpha-D-GalNAc-PP-undecaprenol [outside]
  unnamed reaction, rxn59334; MetaCyc TRANS-RXN-429
Na+ [outside] + precolibactin 1491 [inside] <=> Na+ [inside] + precolibactin 1491 [outside]
  unnamed reaction, rxn59335; MetaCyc TRANS-RXN-393
H+ [outside] + 4,6-pyr-alpha-D-Gal-(1->4)-beta-D-GlcA-(1->3)-2-O-Ac-alpha-D-Gal-(1->3)-alpha-L-Fuc-(1->4)-3-O-Ac-alpha-L-Fuc-(1->3)-alpha-D-Glc-PP-Und [inside] <=> H+ [inside] + 4,6-pyr-alpha-D-Gal-(1->4)-beta-D-GlcA-(1->3)-2-O-Ac-alpha-D-Gal-(1->3)-alpha-L-Fuc-(1->4)-3-O-Ac-alpha-L-Fuc-(1->3)-alpha-D-Glc-PP-Und [outside]
  unnamed reaction, rxn59337; MetaCyc RXN-22217
H+ [outside] + beta-D-GalNAc-(1->3)-alpha-L-Rha-(1->4)-alpha-D-Glc-(1->4)-beta-D-Gal-(1->3)-GalNAc-PP-Und [inside] <=> H+ [inside] + beta-D-GalNAc-(1->3)-alpha-L-Rha-(1->4)-alpha-D-Glc-(1->4)-beta-D-Gal-(1->3)-GalNAc-PP-Und [outside]
  unnamed reaction, rxn59338; MetaCyc RXN-22133
H2O [inside] + ATP [inside] + Helicobacter pylori O-antigen [inside] => ADP [inside] + Phosphate [inside] + H+ [inside] + Helicobacter pylori O-antigen [outside]
  unnamed reaction, rxn59339; dG'0 -6.3 +/- 0.1 kcal/mol (eQuilibrator); MetaCyc TRANS-RXN2DNV-128
H+ [outside] + beta-D-Gal-(1->3)-alpha-L-FucNAc-(1->3)-alpha-D-GlcNAc-PP-undecaprenol [inside] <=> H+ [inside] + beta-D-Gal-(1->3)-alpha-L-FucNAc-(1->3)-alpha-D-GlcNAc-PP-undecaprenol [outside]
  unnamed reaction, rxn59340; MetaCyc TRANS-RXN-442
Cortodoxone [inside] <=> Cortodoxone [outside]
  unnamed reaction, rxn59341; MetaCyc TRANS-RXN-420
H2O [inside] + ATP [inside] + a-mature-triacylated-lipoprotein [outside] + a LolA lipoprotein chaperone [outside] <=> ADP [inside] + Phosphate [inside] + H+ [inside] + a LolA-lipoprotein complex [outside]
  release of prolipoprotein, rxn59344; MetaCyc RXN-22427; not balanced as written (CPDFORMERROR)
H+ [outside] + beta-D-ManNAc-(1->2)-alpha-L-Rha-(1->2)-alpha-L-Rha-(1->2)-alpha-D-Gal-(1->3)-alpha-D-GlcNAc-PP-Und [inside] <=> H+ [inside] + beta-D-ManNAc-(1->2)-alpha-L-Rha-(1->2)-alpha-L-Rha-(1->2)-alpha-D-Gal-(1->3)-alpha-D-GlcNAc-PP-Und [outside]
  unnamed reaction, rxn59345; MetaCyc RXN-22193
H+ [outside] + alpha-L-Col-(1->2)-beta-D-Gal-(1->3)-beta-D-GlcNAc-(1->3)-alpha-D-Gal-(1->3)-GalNAc-PP-Und [inside] <=> H+ [inside] + alpha-L-Col-(1->2)-beta-D-Gal-(1->3)-beta-D-GlcNAc-(1->3)-alpha-D-Gal-(1->3)-GalNAc-PP-Und [outside]
  unnamed reaction, rxn59346; MetaCyc RXN-22121
H2O [inside] + ATP [inside] + iron(III) brucebactin [outside] => ADP [inside] + Phosphate [inside] + H+ [inside] + iron(III) brucebactin [inside]
  unnamed reaction, rxn59347; dG'0 -6.3 +/- 0.1 kcal/mol (eQuilibrator); MetaCyc TRANS-RXN-464
H+ [outside] + alpha-D-Man-(1->2)-alpha-D-Man-(1->2)-beta-D-Man-(1->3)-alpha-D-GalNAc-diphospho-ditrans,octacis-undecaprenol [inside] <=> H+ [inside] + alpha-D-Man-(1->2)-alpha-D-Man-(1->2)-beta-D-Man-(1->3)-alpha-D-GalNAc-diphospho-ditrans,octacis-undecaprenol [outside]
  unnamed reaction, rxn59348; MetaCyc TRANS-RXN-439
(25R)-3-oxo-4-cholesten-26-oate [outside] <=> (25R)-3-oxo-4-cholesten-26-oate [inside]
  unnamed reaction, rxn59349; MetaCyc TRANS-RXN-406
H2O [inside] + ATP [inside] + D-selenomethionine [outside] => ADP [inside] + Phosphate [inside] + H+ [inside] + D-selenomethionine [inside]
  unnamed reaction, rxn59350; dG'0 -6.3 +/- 0.1 kcal/mol (eQuilibrator); MetaCyc TRANS-RXN-383
L-1-PHOSPHATIDYL-GLYCEROL [inside] <=> L-1-PHOSPHATIDYL-GLYCEROL [outside]
  unnamed reaction, rxn59351; MetaCyc TRANS-RXN-1533
roxarsone (III) [inside] <=> roxarsone (III) [outside]
  unnamed reaction, rxn59353; MetaCyc RXN-22376
H+ [outside] + beta-D-Ribf-(1->4)-beta-D-GlcA-(1->4)-alpha-D-Gal-(1->6)-alpha-D-Man-(1->2)-alpha-D-Man-(1->3)-alpha-D-GalNAc-PP-Und [inside] <=> H+ [inside] + beta-D-Ribf-(1->4)-beta-D-GlcA-(1->4)-alpha-D-Gal-(1->6)-alpha-D-Man-(1->2)-alpha-D-Man-(1->3)-alpha-D-GalNAc-PP-Und [outside]
  unnamed reaction, rxn59354; MetaCyc RXN-22179
H2O [inside] + ATP [inside] + 3-O-methylphospho-alpha-D-Man-(1->2)-alpha-D-Man-(1->2)-alpha-D-Man-(1->3)-alpha-D-Man-(1->3)-[alpha-D-Man-(1->2)-alpha-D-Man-(1->2)-alpha-D-Man-(1->3)-alpha-D-Man-(1->3)]n-alpha-D-Man-(1->3)-alpha-D-Man-(1->3)-alpha-D-GlcNAc-diphospho-ditrans,octacis-undecaprenol [inside] => ADP [inside] + Phosphate [inside] + H+ [inside] + 3-O-methylphospho-alpha-D-Man-(1->2)-alpha-D-Man-(1->2)-alpha-D-Man-(1->3)-alpha-D-Man-(1->3)-[alpha-D-Man-(1->2)-alpha-D-Man-(1->2)-alpha-D-Man-(1->3)-alpha-D-Man-(1->3)]n-alpha-D-Man-(1->3)-alpha-D-Man-(1->3)-alpha-D-GlcNAc-diphospho-ditrans,octacis-undecaprenol [outside]
  unnamed reaction, rxn59355; dG'0 -6.3 +/- 0.1 kcal/mol (eQuilibrator); MetaCyc RXN-22100
H+ [outside] + alpha-D-Gal-(1->3)-(alpha-L-Fuc-(1->2))-beta-D-Gal-(1->3)-alpha-D-GalNAc-(1->3)-alpha-D-GalNAc-diphospho-ditrans,octacis-undecaprenol [inside] <=> H+ [inside] + alpha-D-Gal-(1->3)-(alpha-L-Fuc-(1->2))-beta-D-Gal-(1->3)-alpha-D-GalNAc-(1->3)-alpha-D-GalNAc-diphospho-ditrans,octacis-undecaprenol [outside]
  unnamed reaction, rxn59357; MetaCyc TRANS-RXN-436
H2O [inside] + ATP [outside] + Escherichia coli serotype O:52 O antigen [inside] => ADP [inside] + Phosphate [inside] + H+ [inside] + Escherichia coli serotype O:52 O antigen [outside]
  unnamed reaction, rxn59358; dG'0 -6.3 +/- 0.1 kcal/mol (eQuilibrator); MetaCyc RXN-22311
H+ [outside] + 3,4-diacetyl-alpha-L-Fuc-(1->2)-beta-D-Gal-(1->3)-alpha-D-GalNAc-(1->3)-alpha-D-GalNAc-PP-Und [inside] <=> H+ [inside] + 3,4-diacetyl-alpha-L-Fuc-(1->2)-beta-D-Gal-(1->3)-alpha-D-GalNAc-(1->3)-alpha-D-GalNAc-PP-Und [outside]
  unnamed reaction, rxn59359; MetaCyc RXN-22164
Protein-L-Asparagine [inside] + CPD-18076 [inside] <=> H+ [inside] + Dolichyl diphosphate [outside] + CPD-18077 [inside]
  unnamed reaction, rxn59360; MetaCyc 2.4.1.119-RXN
2 H+ [inside] + Oxidized-Plastocyanins [outside] + a semiplastoquinone [outside] <=> 2 H+ [outside] + Plastoquinone A [outside] + Plastocyanin-Reduced [outside]
  unnamed reaction, rxn59361; MetaCyc TRANS-RXN-509
H+ [outside] + L-Rha-beta-(1,6)-Glc-beta-(1,6)-Glc-alpha-(1,4)-GlcA-beta-(1,2)-NAc-D-Man-alpha-(1,3)-D-Glc-beta-(1,4)-Nac-Glc-alpha-1-diphosphoundecaprenol [inside] <=> H+ [inside] + L-Rha-beta-(1,6)-Glc-beta-(1,6)-Glc-alpha-(1,4)-GlcA-beta-(1,2)-NAc-D-Man-alpha-(1,3)-D-Glc-beta-(1,4)-Nac-Glc-alpha-1-diphosphoundecaprenol [outside]
  unnamed reaction, rxn59362; MetaCyc TRANS-RXN-449
H+ [outside] + alpha-D-Tyv-(1->3)-alpha-D-Man-(1->4)-alpha-L-Rha-(1->3)-alpha-D-Gal-di-trans,octa-cis-undecaprenyl diphosphate [inside] <=> H+ [inside] + alpha-D-Tyv-(1->3)-alpha-D-Man-(1->4)-alpha-L-Rha-(1->3)-alpha-D-Gal-di-trans,octa-cis-undecaprenyl diphosphate [outside]
  unnamed reaction, rxn59363; MetaCyc TRANS-RXN-433
H+ [outside] + alpha-L-Rha-(1->2)-alpha-L-Rha-(1->3)-beta-L-Rha-(1->4)-alpha-D-GlcNAc-PP-Und [inside] <=> H+ [inside] + alpha-L-Rha-(1->2)-alpha-L-Rha-(1->3)-beta-L-Rha-(1->4)-alpha-D-GlcNAc-PP-Und [outside]
  unnamed reaction, rxn59364; MetaCyc RXN-22293
H+ [outside] + beta-L-Rha-(1->4)-alpha-D-GlcNAc-(1->P->6)-alpha-D-Glc-(1->2)-beta-D-Glc-(1->3)-alpha-D-GlcNAc-PP-Und [inside] <=> H+ [inside] + beta-L-Rha-(1->4)-alpha-D-GlcNAc-(1->P->6)-alpha-D-Glc-(1->2)-beta-D-Glc-(1->3)-alpha-D-GlcNAc-PP-Und [outside]
  unnamed reaction, rxn59365; MetaCyc RXN-22147
L-1-PHOSPHATIDYL-GLYCEROL [outside] + a D-alanyl-[D-alanyl carrier protein] [inside] <=> ACP [inside] + 1-Phosphatidyl-2-O-D-Ala-Glycerol [outside]
  unnamed reaction, rxn59366; MetaCyc RXN-18013; not balanced as written (MI:C:-3/H:-4/N:-1/O:-1/R:-1|CI:-2)
(S)-3-Sulfolactate [inside] <=> (S)-3-Sulfolactate [outside]
  unnamed reaction, rxn59367; MetaCyc TRANS-RXN-446
H+ [outside] + alpha-D-Par-(1->3)-alpha-D-Man-(1->4)-alpha-L-Rha-(1->3)-alpha-D-Gal-PP-Und [inside] <=> H+ [inside] + alpha-D-Par-(1->3)-alpha-D-Man-(1->4)-alpha-L-Rha-(1->3)-alpha-D-Gal-PP-Und [outside]
  unnamed reaction, rxn59368; MetaCyc TRANS-RXN-430
H+ [outside] + microcin B17 [inside] <=> H+ [inside] + microcin B17 [outside]
  unnamed reaction, rxn59369; MetaCyc TRANS-RXN-394
Plastoquinol-9 [inside] + Oxidized-Plastocyanins [outside] <=> H+ [inside] + H+ [outside] + Plastocyanin-Reduced [outside] + a semiplastoquinone [inside]
  unnamed reaction, rxn59371; MetaCyc RXN-22952
H+ [outside] + alpha-L-Rha-(1->3)-alpha-L-FucNAc-(1->3)-alpha-L-FucNAc-(1->3)-alpha-D-GlcNAc-PP-Und [inside] <=> H+ [inside] + alpha-L-Rha-(1->3)-alpha-L-FucNAc-(1->3)-alpha-L-FucNAc-(1->3)-alpha-D-GlcNAc-PP-Und [outside]
  unnamed reaction, rxn59372; MetaCyc RXN-22227
H+ [outside] + alpha-D-Col-(1->3)-[alpha-D-Col-(1->6)-]-alpha-D-Glc-(1->4)-alpha-D-Gal-(1->3)-alpha-D-GlcNAc-PP-Und [inside] <=> H+ [inside] + alpha-D-Col-(1->3)-[alpha-D-Col-(1->6)-]-alpha-D-Glc-(1->4)-alpha-D-Gal-(1->3)-alpha-D-GlcNAc-PP-Und [outside]
  unnamed reaction, rxn59374; MetaCyc RXN-22135
H2O [inside] + ATP [inside] + petrobactin [outside] => ADP [inside] + Phosphate [inside] + H+ [inside] + petrobactin [inside]
  unnamed reaction, rxn59913; dG'0 -6.3 +/- 0.1 kcal/mol (eQuilibrator); MetaCyc TRANS-RXN8J2-98
H+ [outside] + Novobiocin [outside] <=> H+ [inside] + Novobiocin [outside]
  novobiocin export, rxn60744; MetaCyc TRANS-RXN-353
H+ [outside] + Ferrichrome [outside] <=> H+ [inside] + Ferrichrome [outside]
  unnamed reaction, rxn60745; MetaCyc RXN0-1701
H+ [outside] + ferric enterobactin [outside] <=> H+ [inside] + ferric enterobactin [outside]
  unnamed reaction, rxn60747; MetaCyc RXN0-1682
H+ [outside] + dodecyl sulfate [outside] <=> H+ [inside] + dodecyl sulfate [outside]
  dodecyl sulfate export, rxn60748; MetaCyc TRANS-RXN-92
H+ [outside] + Gentamycins [outside] <=> H+ [inside] + Gentamycins [outside]
  gentamicin export, rxn60750; MetaCyc TRANS-RXN-360
H+ [outside] + Chenodiol [outside] <=> H+ [inside] + Chenodiol [outside]
  chenodeoxycholate export, rxn60751; MetaCyc TRANS-RXN0-592
H+ [outside] + Enterobactin [outside] <=> H+ [inside] + Enterobactin [outside]
  enterobactin export, rxn60752; MetaCyc TRANS-RXN-357
H+ [outside] + 10-methyl-3,6-diaminoacridinium chloride [outside] <=> H+ [inside] + 10-methyl-3,6-diaminoacridinium chloride [outside]
  acriflavine efflux, rxn60754; MetaCyc TRANS-RXN-354
H+ [outside] + Cholate [outside] <=> H+ [inside] + Cholate [outside]
  cholate export, rxn60756; MetaCyc TRANS-RXN-503
H+ [outside] + coprogen [outside] <=> H+ [inside] + coprogen [outside]
  unnamed reaction, rxn60757; MetaCyc RXN0-1702
H+ [outside] + Sulfadiazine [outside] <=> H+ [inside] + Sulfadiazine [outside]
  sulfadiazine export, rxn60758; MetaCyc TRANS-RXN-351
H+ [outside] + L-Cystine [inside] <=> H+ [inside] + L-Cystine [inside]
  L-cystine:proton symport, rxn60759; MetaCyc TRANS-RXN-285
H+ [outside] + Fe(III)dicitrate [outside] <=> H+ [inside] + Fe(III)dicitrate [outside]
  unnamed reaction, rxn60760; MetaCyc RXN0-1684
Zn2+ [outside] + H+ [outside] <=> Zn2+ [outside] + H+ [inside]
  unnamed reaction, rxn60761; MetaCyc TRANS-RXN-423
H+ [outside] + Cbl [outside] <=> H+ [inside] + Cbl [outside]
  unnamed reaction, rxn60762; MetaCyc RXN0-1565
H+ [outside] + Hexane [outside] <=> H+ [inside] + Hexane [outside]
  n-hexane export, rxn60764; MetaCyc TRANS-RXN-355
H+ [outside] + ferric 2,3-dihydroxybenzoylserine [outside] <=> H+ [inside] + ferric 2,3-dihydroxybenzoylserine [outside]
  unnamed reaction, rxn60765; MetaCyc RXN0-1721
H+ [outside] + Deoxycholate [outside] <=> H+ [inside] + Deoxycholate [outside]
  deoxycholate export, rxn60766; MetaCyc TRANS-RXN-352
H+ [outside] + Cbi(II) [outside] <=> H+ [inside] + Cbi(II) [outside]
  unnamed reaction, rxn60767; MetaCyc TRANS-RXN0-283
H+ [outside] + ethidium [outside] <=> H+ [inside] + ethidium [outside]
  ethidium export, rxn60768; MetaCyc TRANS-RXN-359
H+ [outside] + Decanoate [outside] <=> H+ [inside] + Decanoate [outside]
  decanoate export, rxn60770; MetaCyc TRANS-RXN-356
H+ [outside] + Beta-Lactams [outside] <=> H+ [inside] + Beta-Lactams [outside]
  beta-lactam efflux, rxn60773; MetaCyc TRANS-RXN-427
H2O [inside] + ATP [inside] + D-Allose [outside] => ADP [inside] + Phosphate [inside] + H+ [inside] + D-Allose [outside]
  unnamed reaction, rxn60796; dG'0 -6.3 +/- 0.1 kcal/mol (eQuilibrator); MetaCyc ABC-42-RXN
H2O [inside] + ATP [inside] + core oligosaccharide-lipid A (E. coli K-12 core type) (no GlcNAc) [outside] => ADP [inside] + Phosphate [inside] + H+ [inside] + core oligosaccharide-lipid A (E. coli K-12 core type) (no GlcNAc) [outside]
  unnamed reaction, rxn60797; dG'0 -6.3 +/- 0.1 kcal/mol (eQuilibrator); MetaCyc TRANS-RXN-237
H2O [inside] + ATP [inside] + D-galactofuransoe [outside] => ADP [inside] + Phosphate [inside] + H+ [inside] + D-galactofuransoe [outside]
  D-galactofuranose ABC transporter, rxn60798; dG'0 -6.3 +/- 0.1 kcal/mol (eQuilibrator); MetaCyc TRANS-RXN-333
H2O [inside] + ATP [inside] + L-Cystine [outside] => ADP [inside] + Phosphate [inside] + H+ [inside] + L-Cystine [outside]
  unnamed reaction, rxn60799; dG'0 -6.3 +/- 0.1 kcal/mol (eQuilibrator); MetaCyc TRANS-RXN0-593